NLRC4 (NLR family, CARD domain containing 4)
Signalling relations curated in SPIKE. Organism: Homo sapiens.

- Upstream: TP53 activates (+) NLRC4 by transcription regulation. Automated transfer [Riley 2008, PMID 18431400]
- Interacts with: CASP1 [PMID 11390368]; PYCARD (IP) [PMID 16189514]; PSMC5 (IP) [PMID 17418785]